Glyoxylate Synthesis (SEED subsystem)

Functional roles, each with the reactions it catalyses.

Citrate synthase (si) (EC 2.3.3.1)
  rxn00256: CoA + H+ + Citrate <=> H2O + Acetyl-CoA + Oxaloacetate
Citrate synthase, mitochondrial precursor (EC 2.3.3.1)
  rxn00256: CoA + H+ + Citrate <=> H2O + Acetyl-CoA + Oxaloacetate
Aconitate hydratase (EC 4.2.1.3)
  rxn00973: Citrate <=> Isocitrate
  rxn00974: Citrate <=> H2O + cis-Aconitate
  rxn01388: Isocitrate <=> H2O + cis-Aconitate
Aconitate hydratase 2 (EC 4.2.1.3)
  rxn00973: Citrate <=> Isocitrate
  rxn00974: Citrate <=> H2O + cis-Aconitate
  rxn01388: Isocitrate <=> H2O + cis-Aconitate
Isocitrate lyase (EC 4.1.3.1)
  rxn00336: Isocitrate <=> Succinate + Glyoxalate

Class: Carbohydrates > Organic acids